Organism: Escherichia coli K-12 MG1655
Source: RegulonDB 14.5
Location: 1314718-1316035, reverse strand
Promoter sequences: the transcription start is the capital letter

Genes in order:
1. yciG (b1259): stress-induced bacterial acidophilic repeat motifs-containing protein YciG
2. yciF (b1258): DUF892 domain-containing protein YciF
3. yciE (b1257): DUF892 domain-containing protein YciE

Transcription units:
- yciG, yciF, yciE, from promoter yciGp (sigma38), start -57 from yciG, sequence ccctctatcttctcgttgcgcttaatttgactaattctcattagcgactaattttaatgaGtgtcgacacacaacactcat; activated by McbR; repressed by H-NS; ends at a mapped terminator. Weak evidence, PMID 8455549, 20713450.
- yciG, from promoter yciGp (sigma38), start -57 from yciG, sequence ccctctatcttctcgttgcgcttaatttgactaattctcattagcgactaattttaatgaGtgtcgacacacaacactcat; activated by McbR; repressed by H-NS; ends at a mapped terminator. Weak evidence, PMID 3058546.
- yciE, from promoter yciEp (sigma70), start -172 from yciE, sequence agcacagaaagtcgagcattatgagattgccagttacgggacattagcgacgctggctgaAcaattaggttaccgtaaagc; ends at a mapped terminator. Weak evidence, PMID 3058546.

Operon: yciGFE
